RHEA:76739: dodecane + reduced [NADPH--hemoprotein reductase] + O2 = 5-dodecanol + oxidized [NADPH--hemoprotein reductase] + H2O + H(+)

Left side:
- dodecane: CHEBI:28817; formula C12H26, charge 0; SMILES CCCCCCCCCCCC
- reduced [NADPH--hemoprotein reductase]: GENERIC:11964; reactive part FMNH2 (CHEBI:57618)
- O2 [dioxygen]: CHEBI:15379; formula O2, charge 0; SMILES O=O
Right side:
- 5-dodecanol [dodecan-5-ol]: CHEBI:195406; formula C12H26O, charge 0; SMILES CCCCCCCC(O)CCCC
- oxidized [NADPH--hemoprotein reductase]: GENERIC:11965; reactive part FMN (CHEBI:58210)
- H2O [water]: CHEBI:15377; formula H2O, charge 0; SMILES O
- H(+) [hydron]: CHEBI:15378; formula H, charge 1; SMILES [H+]
Reaction SMILES (left to right): CCCCCCCCCCCC.CC1=C(C)C=C2C(=C1)NC1=C(NC(=O)NC1=O)N2C[C@H](O)[C@H](O)[C@H](O)COP(=O)([O-])[O-].O=O>>CCCCCCCC(O)CCCC.CC1=C(C)C=C2C(=C1)/N=C1/C(=O)[N-]C(=O)N=C1N2C[C@H](O)[C@H](O)[C@H](O)COP(=O)([O-])[O-].[H]O[H].[H+]
Status: approved, chemically balanced.

Enzymes curated in Swiss-Prot (1 proteins, 1 organisms):
- Aspergillus terreus (strain NIH 2624 / FGSC A1156): CYP505E3, Self-sufficient cytochrome P450 monooxygenase CYP505E3 (Q0D1W9; physiological direction left-to-right; experimental; PMID:32147902)

Literature: PMID:32147902
